# The Light-Powered Propeller-like Ion Transporter (LP-PL-IT) Family (TC 2.B.125)

Transporter Classification Database family. Class 2: Electrochemical Potential-driven Transporters; subclass 2.B: Nonribosomally synthesized porters.

The Light-Powered Propeller-like Ion Transporter (LP-PL-IT) Family Membrane-active molecular machines represent a recently emerging, yet important line of expansion in the field of artificial transmembrane transporters. Their hitherto demonstrated limited types (molecular swing, ion fishers, shuttlers, rotors, etc.) certainly call for new inspiring developments. Deng et al. 2024 reported a very first motorized ion-transporting carrier-type transporter, i.e., a modularly tunable, light-powered propeller-like transporter derived from Feringa's molecular motor for consistently boosting transmembrane ion transport under continuous UV light irradiation. Based on the EC50 values, the molecular propeller-mediated ion transport activities under UV light irradiation for 300 s are 2.31, 1.74, 2.29, 2.80, and 2.92 times those values obtained without irradiation for Li+, Na+, K+, Rb+, and Cs+ ions, respectively, with EC50 value as low as 0.71 mol % for K+ ion under light irradiation.